A lipid-related gene of Macaca mulatta (LIPID MAPS Proteome Database).

GO function: calcium ion binding (IEA)
GO component: integral component of membrane (IEA)
Domains: EGF-like calcium-binding domain; EGF-like calcium-binding, conserved site; EGF-like, conserved site; EGF-type aspartate/asparagine hydroxylation site; Epidermal growth factor-like domain; LDLR class B repeat; Low-density lipoprotein (LDL) receptor class A repeat; Low-density lipoprotein (LDL) receptor class A, conserved site; Six-bladed beta-propeller, TolB-like

This is VLDLR, very low density lipoprotein receptor (Macaca mulatta).